Desipramine
Rattus norvegicus, Comparative Toxicogenomics Database, MeSH D003891

Desipramine results in increased expression of mRNA:
- Bcl2, Nes (PMID 17510525)
- Arc (PMID 14580947)
- Creb1 (PMID 8601816)

Desipramine results in increased expression of protein:
- Ddit3, Ppp1r15a (PMID 20549303)
- Bcl2 (PMID 17510525)
- Htr1a (PMID 1589591)

Desipramine results in decreased expression of mRNA:
- Egr1, Fos (PMID 7612155)
- Plcb1 (PMID 12527476)

Desipramine results in decreased expression of protein:
- Htr2a (PMID 1664741)
- Plcb1 (PMID 12527476)
- Tac1 (PMID 8955926)

Desipramine results in increased activity of protein:
- Casp3, Casp9 (PMID 20549303)

Desipramine affects the localization of protein:
- Grk2, Grk3 (PMID 12527474)

Desipramine results in decreased expression of:
- Htr2a (PMID 2553044)

Desipramine results in increased secretion of protein:
- Il1b (PMID 16386803)

Desipramine results in decreased activity of protein:
- Slc6a2 (PMID 18561912)

Interactions in context:
- DDIT3 affects the susceptibility to Desipramine (PMID 20549303)
- Desipramine inhibits the reaction [Reserpine results in increased expression of GAL mRNA] (PMID 1717808)
- Desipramine inhibits the reaction [SLC22A3 protein results in increased uptake of 1-Methyl-4-phenylpyridinium] (PMID 9830022)
- Desipramine inhibits the reaction [Reserpine results in increased expression of TH mRNA] (PMID 1717808)

Effects on cell and tissue processes:
- Desipramine inhibits the reaction [Oxidopamine results in increased apoptotic process], in PC12 Cells (PMID 10350640)
- [Desipramine results in decreased activity of SMPD1 protein] inhibits the reaction [Nitric Oxide results in increased apoptotic process], in Aorta, Muscle, Smooth, Cell Line, Transformed (PMID 15040013)
- Desipramine results in decreased apoptotic process, in Hippocampus, Stem Cells (PMID 17510525)
- Desipramine results in increased apoptotic process, in Brain, Neuroglia, Cell Line, Tumor (PMID 20549303)
- [Desipramine results in increased expression of BCL2 protein] which results in decreased apoptotic process, in Hippocampus, Stem Cells (PMID 17510525)
- Desipramine results in increased cell population proliferation, in Intestines, Epithelial Cells (PMID 2575297)
- Desipramine inhibits the reaction [Amphetamine affects regulation of blood pressure], in Cardiovascular System (PMID 235613)
- Desipramine inhibits the reaction [Tyramine results in increased regulation of blood pressure], in Cardiovascular System (PMID 6244040)
- Desipramine promotes the reaction [Norepinephrine results in increased regulation of blood pressure], in Cardiovascular System (PMID 6244040)
- Desipramine results in increased regulation of blood pressure, in Cardiovascular System (PMID 11109518)
- Desipramine promotes the reaction [Norepinephrine results in increased regulation of heart rate], in Cardiovascular System (PMID 6244040)
- Desipramine results in increased regulation of heart rate, in Heart (PMID 11109518)
